iEC042_1314: Transport Inner Membrane
Organism: Escherichia coli 042
6 reactions and 3 genes.

- L-tartrate [periplasm] ⇌ L-tartrate [cytosol]. Tartrate facilitated transport periplasm, no gene assigned. MetaNetX MNXR104724.
- Aminoimidazole-riboside [periplasm] ⇌ Aminoimidazole-riboside [cytosol]. Aminoimidazole riboside facilitated transport periplasm, no gene assigned. MetaNetX MNXR95648.
- ATP [cytosol] + L Cystine [periplasm] + H2O [cytosol] → ADP [cytosol] + L Cystine [cytosol] + H+ [cytosol] + Phosphate [cytosol]. L cystine uptake via ABC system periplasm (EC 3.6.3.21), no gene assigned. MetaNetX MNXR97003.
- Deoxyribose [periplasm] + H+ [periplasm] ⇌ Deoxyribose [cytosol] + H+ [cytosol]. Deoxy D ribose transport via proton symport periplasm, encoded by EC042_4754. MetaNetX MNXR97784.
- 2 H+ [periplasm] + Oxaloacetate [periplasm] → 2 H+ [cytosol] + Oxaloacetate [cytosol]. Oxaloacetate transport via proton symport 2 H  periplasm, encoded by dctA [EC042_3828]. MetaNetX MNXR102101.
- 4-Hydroxyphenylacetate [periplasm] + H+ [periplasm] → 4-Hydroxyphenylacetate [cytosol] + H+ [cytosol]. 4 hydroxyphenylacetate transport in via proton symport periplasm, encoded by EC042_4656. MetaNetX MNXR95020.